bisphenol A
Dicentrarchus labrax, Comparative Toxicogenomics Database, MeSH C006780

Bisphenol A results in increased expression of mRNA:
- ACP5A, BGLAP, ESRRA, GH, IGF1, SP7, SPARC (PMID 38609061)

Bisphenol A results in decreased expression of mRNA:
- COL1A2, COL2A1B, CTSK, RUNX2, SOX9A, SOX9B, TNFSF11 (PMID 38609061)
